# 1-phosphatidylinositol 4,5-bisphosphate phosphodiesterase zeta-1 (gene PLCZ1, UniProt Q8K4D7, HMDBP12106); also called Phosphoinositide phospholipase C-zeta-1, Phospholipase C-zeta-1, PLC-zeta-1

Organism: Mus musculus
EC: 3.1.4.11
Specific function: The production of the second messenger molecules diacylglycerol (DAG) and inositol 1,4,5-trisphosphate (IP3) is mediated by activated phosphatidylinositol-specific phospholipase C enzymes. In vitro, hydrolyzes PtdIns(4,5)P2 in a Ca(2+)-dependent manner. Triggers intracellular Ca(2+) oscillations in oocytes solely during M phase and is involved in inducing oocyte activation and initiating embryonic development up to the blastocyst stage. Is therefore a strong candidate for the egg-activating soluble sperm factor that is transferred from the sperm into the egg cytoplasm following gamete membrane fusion. May exert an inhibitory effect on phospholipase-C-coupled processes that depend on calcium ions and protein kinase C, including CFTR trafficking and function.
Domains: C2 (PF00168), efhand_like (PF09279), PI-PLC-X (PF00388), PI-PLC-Y (PF00387)

## Reactions
1-Phosphatidyl-D-myo-inositol 4,5-bisphosphate + Water = myo-Inositol 1,4,5-trisphosphate + 1,2-Diacyl-sn-glycerol (experimental data; R03435)

## Associated metabolites
Diacylglycerol

## Pathways
Calcium signaling pathway (map04020); Inositol phosphate metabolism (map00562); Oocyte meiosis (map04114); Phosphatidylinositol signaling system (map04070); Thyroid hormone signaling pathway (map04919)

## Gene Ontology
Biological process: calcium ion transport; positive regulation of cytosolic calcium ion concentration involved in egg activation; egg activation; lipid catabolic process; elevation of cytosolic calcium ion concentration; phosphatidylinositol-mediated signaling; multicellular organismal development
Cellular component: cytosol; cytoplasm; nucleus; sperm head; nucleolus; nucleoplasm; perinuclear region of cytoplasm; pronucleus
Molecular function: phosphatidylinositol-5-phosphate binding; phosphatidylinositol-3-phosphate binding; phospholipase C activity; phosphatidylinositol-4,5-bisphosphate binding; phosphatidylinositol phospholipase C activity; calcium ion binding

## References
PMID 15489334, PMID 16141072, PMID 12117804, PMID 14701816, PMID 15385165, PMID 15159452, PMID 15809052, PMID 15790568, PMID 16000311